Organism: Homo sapiens
EC: 2.1.3.3
Copies in the complex: 3

## Reactions catalysed
Carbamoyl phosphate + Ornithine => Phosphate + Citrulline

Enzyme or complex: Ornithine carbamoyltransferase, mitochondrial (OTC, UniProt P00480)